L-Cysteinolate + NAD+ <=> L-Cysteinal + NADH + H+
KEGG reaction R13671

Equation:
L-Cysteinolate + NAD+ <=> L-Cysteinal + NADH + H+

Enzymes:
  L-cysteinolate dehydrogenase (EC 1.1.1.446)

Orthologs:
  L-cysteinolate dehydrogenase (claB, hpsN, K29130)

Comment:
  the first step of two-step reaction (see R13674, R13671+R13672)
